bavachin
Mus musculus, Comparative Toxicogenomics Database, MeSH C459212

Bavachin results in increased expression of protein:
- Atf4, Atf5, Ctnnb1, Ddit3, Gpt, Mff, Wnt3a (PMID 37748667)

Bavachin results in increased expression of mRNA:
- Ctnnb1, Dnm1l, Fis1, Wnt3a (PMID 37748667)

Bavachin results in decreased expression of mRNA:
- Mfn2, Opa1 (PMID 37748667)

Bavachin results in decreased expression of protein:
- Opa1 (PMID 37748667)

Interactions in context:
- 3-(2,4-dichloro-5-methoxyphenyl)-2-sulfanyl-4(3H)-quinazolinone inhibits the reaction [bavachin results in increased expression of ATF4 protein] (PMID 37748667)
- XAV939 inhibits the reaction [bavachin results in increased expression of ATF4 protein] (PMID 37748667)
- 3-(2,4-dichloro-5-methoxyphenyl)-2-sulfanyl-4(3H)-quinazolinone inhibits the reaction [bavachin results in increased expression of ATF5 protein] (PMID 37748667)
- XAV939 inhibits the reaction [bavachin results in increased expression of ATF5 protein] (PMID 37748667)
- XAV939 inhibits the reaction [bavachin results in increased expression of CTNNB1 protein] (PMID 37748667)
- 3-(2,4-dichloro-5-methoxyphenyl)-2-sulfanyl-4(3H)-quinazolinone inhibits the reaction [bavachin results in increased expression of DDIT3 protein] (PMID 37748667)
- XAV939 inhibits the reaction [bavachin results in increased expression of DDIT3 protein] (PMID 37748667)
- 3-(2,4-dichloro-5-methoxyphenyl)-2-sulfanyl-4(3H)-quinazolinone inhibits the reaction [bavachin results in increased expression of and results in increased phosphorylation of DNM1L protein] (PMID 37748667)
- bavachin results in increased expression of and results in increased phosphorylation of DNM1L protein (PMID 37748667)
- XAV939 inhibits the reaction [bavachin results in increased expression of and results in increased phosphorylation of DNM1L protein] (PMID 37748667)
- 3-(2,4-dichloro-5-methoxyphenyl)-2-sulfanyl-4(3H)-quinazolinone inhibits the reaction [bavachin results in increased expression of GPT protein] (PMID 37748667)
- XAV939 inhibits the reaction [bavachin results in increased expression of GPT protein] (PMID 37748667)
- 3-(2,4-dichloro-5-methoxyphenyl)-2-sulfanyl-4(3H)-quinazolinone inhibits the reaction [bavachin results in decreased expression of MFN2 protein] (PMID 37748667)
- XAV939 inhibits the reaction [bavachin results in decreased expression of MFN2 protein] (PMID 37748667)
- 3-(2,4-dichloro-5-methoxyphenyl)-2-sulfanyl-4(3H)-quinazolinone inhibits the reaction [bavachin results in decreased expression of OPA1 protein] (PMID 37748667)
- XAV939 inhibits the reaction [bavachin results in decreased expression of OPA1 protein] (PMID 37748667)
- [bavachin co-treated with epimedin B] results in increased susceptibility to TNF protein (PMID 37866487)
- XAV939 inhibits the reaction [bavachin results in increased expression of WNT3A protein] (PMID 37748667)

Effects on cell and tissue processes:
- 3-(2,4-dichloro-5-methoxyphenyl)-2-sulfanyl-4(3H)-quinazolinone inhibits the reaction [bavachin results in increased apoptotic process], in Liver (PMID 37748667)
- bavachin results in increased apoptotic process, in Liver (PMID 37748667)
- XAV939 inhibits the reaction [bavachin results in increased apoptotic process], in Liver (PMID 37748667)
- [epimedin B co-treated with bavachin] results in increased cellular response to tumor necrosis factor, in Liver (PMID 37866487)
- [TNF protein co-treated with bavachin co-treated with epimedin B] affects ceramide metabolic process, in Liver (PMID 37866487)
- [[TNF protein co-treated with bavachin co-treated with epimedin B] affects ceramide metabolic process] which results in increased abundance of Ceramides, in Liver (PMID 37866487)
- [TNF protein co-treated with bavachin co-treated with epimedin B] results in increased leukocyte migration involved in inflammatory response, in Liver (PMID 37866487)
- 3-(2,4-dichloro-5-methoxyphenyl)-2-sulfanyl-4(3H)-quinazolinone inhibits the reaction [bavachin results in decreased mitochondrial fission], in Liver, Mitochondria (PMID 37748667)
- 3-(2,4-dichloro-5-methoxyphenyl)-2-sulfanyl-4(3H)-quinazolinone inhibits the reaction [[bavachin results in decreased mitochondrion organization] which results in decreased mitochondrial fission], in Liver, Mitochondria (PMID 37748667)
- bavachin results in decreased mitochondrial fission, in Liver, Mitochondria (PMID 37748667)
- [bavachin results in decreased mitochondrion organization] which results in decreased mitochondrial fission, in Liver, Mitochondria (PMID 37748667)
- XAV939 inhibits the reaction [bavachin results in decreased mitochondrial fission], in Liver, Mitochondria (PMID 37748667)
- XAV939 inhibits the reaction [[bavachin results in decreased mitochondrion organization] which results in decreased mitochondrial fission], in Liver, Mitochondria (PMID 37748667)
- 3-(2,4-dichloro-5-methoxyphenyl)-2-sulfanyl-4(3H)-quinazolinone inhibits the reaction [bavachin results in decreased mitochondrion organization], in Liver, Mitochondria (PMID 37748667)
- bavachin results in decreased mitochondrion organization, in Liver, Mitochondria (PMID 37748667)
- XAV939 inhibits the reaction [bavachin results in decreased mitochondrion organization], in Liver, Mitochondria (PMID 37748667)
- [TNF protein co-treated with bavachin co-treated with epimedin B] results in increased necrotic cell death, in Hepatocytes (PMID 37866487)
- bavachin results in increased negative regulation of mitochondrial membrane potential, in Liver, Hepatocytes, Cell Line (PMID 38242895)
- [TNF protein co-treated with bavachin co-treated with epimedin B] affects phosphatidylethanolamine metabolic process, in Liver (PMID 37866487)
- [[TNF protein co-treated with bavachin co-treated with epimedin B] affects phosphatidylethanolamine metabolic process] which results in increased abundance of Phosphatidylethanolamines, in Liver (PMID 37866487)
- bavachin results in increased positive regulation of reactive oxygen species biosynthetic process, in Liver, Hepatocytes, Cell Line, Mitochondria (PMID 38242895)
- 3-(2,4-dichloro-5-methoxyphenyl)-2-sulfanyl-4(3H)-quinazolinone inhibits the reaction [bavachin affects regulation of mitochondrial membrane potential], in Liver, Mitochondria (PMID 37748667)
- bavachin affects regulation of mitochondrial membrane potential, in Liver, Mitochondria (PMID 37748667)
- XAV939 inhibits the reaction [bavachin affects regulation of mitochondrial membrane potential], in Liver, Mitochondria (PMID 37748667)
- [TNF protein co-treated with bavachin co-treated with epimedin B] affects triglyceride metabolic process, in Liver (PMID 37866487)
- [[TNF protein co-treated with bavachin co-treated with epimedin B] affects triglyceride metabolic process] which results in increased abundance of Triglycerides, in Liver (PMID 37866487)
